A KEGG ortholog group

The ortholog described above: DNA polymerase alpha-associated DNA helicase A
KEGG ortholog K19783
Symbol: HCS1
EC: 5.6.2.3

Genes in model organisms
- Saccharomyces cerevisiae (budding yeast): HCS1
- Schizosaccharomyces pombe (fission yeast): SPOM_SPCC737.07C
